Cucurbitacin I
KEGG compound C08800

## Properties
* Formula: C30H42O7
* Exact mass: 514.2931
* Mol weight: 514.65

## Reactions
* 11-Carbonyl-2beta,20beta-dihydroxycucurbitadienol <=> Cucurbitacin I (R12836)
* Cucurbitacin I + Acetyl-CoA <=> Cucurbitacin E + CoA (R12841, EC 2.3.1.-)

## Pathways
* Biosynthesis of various alkaloids (map00996)
* Biosynthesis of secondary metabolites (map01110)

## Classification
* Lipids > ST  Sterol lipids > ST01 Sterols > ST0101 Cholesterol and derivatives
* Phytochemical compounds > Terpenoids > Triterpenoids (C30) > Cucurbitanes

## Cross-references
* CAS: 2222-07-3
* PubChem: 10993
* LIPIDMAPS: LMST01010110
* KNApSAcK: C00003689
* NIKKAJI: J7.369E
